5-ethylphenazine (cpd23443) in ModelSEED biochemistry

formula C15H16N2O4S, charge 0, mass 305.328; SMILES CCOS(=O)(=O)[O-].C[n+]1c2ccccc2nc2ccccc21; InChIKey VOGITCHENSZHDF-UHFFFAOYSA-M

Synonyms: 5-ethylphenazinium ethyl sulfate; 5-ethylphenazinium ethyl sulphate; N-ethylphenazonium ethosulfate; Phenazine ethosulfate; phenazine ethosulfate

MetaCyc CPD-12472

Formed in:
- 5-ethylphenazine [inside] <=> 5-ethylphenazine [outside] (rxn39112)